# RIM101 regulon (part 2 of 2)

Organism: Saccharomyces cerevisiae S288c
Source: YEASTRACT+
Targets: 2563 genes: 156 with DNA binding evidence, 2478 with expression evidence, 71 with both
Sign: positive means that the factor raises the gene's expression

RNA-seq - wt vs TF mutant (indirect evidence; Read 2016, PMID 26751950). Strain S288c. Condition: Cells were grown in standard YPD media to mid-log phase in YPD before RNA isolation. Genes positively regulated (97):
PHO5, SSH1, YBR287W, VBA2, EMC1, YCP4, FEN2, ARF2, MDH3, NPC2, HEM13, RLI1, VBA4, RTN1, YDR341C, HXT3, EFT2, KRE2, FIT1, PAD1, FDC1, URA3, GCN4, WBP1, NTF2,
GPP2, RSP5, SPI1, ACT1, HXK1, OLE1, UGA1, YGR026W, SKN1, LSC2, TNA1, MES1, PRS3, DDE1, YHK8, NAM8, GRE3, YHR140W, ICE2, BCY1, FLO11, HYR1, PHO90, YJL132W, ANB1,
UBA1, PRS1, LST4, APE2, HOT13, MSN4, SFK1, TIF1, TRZ1, TVP38, FRE6, AFB1, CDC42, FKS1, HMG1, DAK1, APT1, YMR099C, FAA4, TRM732, PRM15, YGP1, YNL040W, NDJ1, PRS5,
RSB1, SIA1, SMP3, PDR5, DED1, VPH1, VMA11, NEW1, PEP4, YDC1, YPR147C, MMS1, AIM2, CCR4, URA7, PDR3, GPI18, UGA2, CSG2, FIG1, TDH1, YER053C-A

RNA-seq - wt vs TF mutant (indirect evidence; Read 2016, PMID 26751950). Strain S288c. Condition: Cells were grown in standard YPD media to mid-log phase in YPD before RNA isolation. Genes negatively regulated (427):
RXT2, CCZ1, YBR138C, NTC20, HPC2, ATG12, SLX1, PBP2, YPT10, DPB3, BSD2, PEX34, LRE1, STE50, KCC4, SGF29, NPP1, TAF2, RAD18, CSM1, CWC2, RPN5, IWR1, TMA17, MSS2,
NSE4, SNU23, SRP14, PEX19, RAD59, MBP1, PBP4, MTF2, GRX6, YRB1, CDC34, DOS2, SNF11, YDR109C, NBP2, TAF10, CDC37, NGG1, UBC1, CSN9, SAS4, PLP1, SND1, UME6, UPC2,
IVY1, YDR239C, PEX5, YDR248C, RKM4, GLO2, ZIP1, HDA2, SUM1, TFB1, UBX5, IRC3, SPC110, GGA1, EAF1, RGA2, ARO10, MUS81, ARO80, DOT1, YDR444W, ADA2, HEH2, STP1, SDC1,
LCD1, KRE28, CIN8, VMA8, RAD23, UBC8, GPA2, CHZ1, YEN1, SAP1, RSM18, THO1, UBP9, LSM4, SLX8, PEA2, UBP3, RAD24, SWP82, FMP32, YPT1, MIL1, CAK1, MDJ1, IES1,
SMC1, YPI1, RPN11, IOC3, ECO1, SMC2, ERJ5, CNN1, RTG2, SPT16, GTS1, BUD13, NUT1, ITC1, CDC20, SLD3, YGL108C, MLC1, USE1, HSF1, AFT1, RNA15, MIG1, SCL1, SEC9,
MCY1, TIM21, MTE1, PRP31, DAM1, SPT6, SYF2, YGR130C, BTN2, CCM1, YGR153W, CLC1, RBG2, OKP1, BUB1, PHB2, PUP2, ZUO1, SBP1, NPR3, YAP3, STE20, MYO1, RRF1, VMA22,
CDC12, BZZ1, ORC6, WSS1, RTT107, LIN1, KEL1, RPN10, SET5, SMU2, BNR1, SLN1, NDC80, TPM2, OM45, ASG1, NUP159, FMC1, BMT5, PRK1, NOT3, CST6, CKA1, MPH1, DAL81,
ECM25, UBP12, GON7, PFD1, SET2, JJJ2, AIM23, SPT10, MDV1, GZF3, BCK1, NOP9, TAH11, UTR1, RAD7, PTK2, CBF1, BIR1, BUD4, MNN4, CNB1, MYO3, ABF1, HSL1, YJU2,
CAB3, AAN1, YKL063C, BLI1, SPC42, CDC16, BYE1, TOF2, MIC60, IRS4, NTR2, CAF4, GLG1, GPT2, VPS501, DAD2, MLP1, SKG1, FPS1, FRA1, SFI1, RSC58, IES3, MNL2, LAM6,
APC9, SRN2, YLR126C, APC2, ACE2, SLX4, NHA1, APS1, SWI6, TOS4, COA4, EST1, FAR10, IRC20, RED1, BUD6, CWC24, YLR326W, BUD8, RSC2, SSQ1, PSY3, SMC6, BDF1, ATG17,
CRN1, ATG23, SEC39, GTR1, NAB6, ZDS2, TAF13, VPS9, RPM2, ORC1, PIF1, RRN11, TAF11, ERG6, MVP1, TAP42, RSF1, HOF1, MCM1, NUP116, CSM3, SOV1, RCO1, PDS5, VPS20,
MTG1, MUB1, EUC1, YMR114C, MGR3, RPL15B, EPO1, PSO2, FDO1, MRPS8, PAH1, SPT21, SGS1, VTI1, CIK1, HFA1, RNA1, PRP24, RRN9, NGL2, YPT11, RIM21, CUS2, SEC2, CRS1,
BNI4, URE2, SQS1, MGS1, RRG9, KAR1, RHO5, MDG1, IBD2, CUZ1, THO2, NRK1, YAF9, MET4, RAS2, TOP2, PMS1, APJ1, ARP5, BDP1, LRO1, PRP2, DCP1, SPT20, PAP2,
SKM1, MSB4, ZEO1, PKH2, MSH2, DUF1, NUF2, PSH1, AIM39, NTG2, PRE6, SMC5, OPI10, IFM1, ESC8, TOP1, SIN3, EXO1, VHS3, YNG1, VPS5, SGO1, CDC21, UFE1, RIO1,
UBP2, ARP8, MTR10, SLK19, CDC31, RPN8, DSE3, HRK1, RFM1, UAF30, ISW2, SPS4, MYO2, MIP1, REV1, HAP5, ACM1, BBP1, RPL36B, GYP5, LEA1, HRR25, APL5, CTI6, TCO89,
AIM44, KIP2, RAD53, SPP1, TAF14, SPC29, YPL108W, CWC27, MET31, ULP1, RLF2, CCL1, ERV2, THP3, ROX1, SUA7, SNT309, FHL1, KAR3, RRP15, NUT2, BSP1, HDA3, AOS1, SPC72,
FUN30, BUD14, KIN3, MIX23, BRN1, MAP2, HOI1, BOI1, SHP1, SAS3, RIB1, YBL028C, LAA2, RER2, RKM3, REB1, PRP6, AKL1, NRG2, SRS2, TRL1, SMC3, JEM1, LOG1, CHM7,
SNX4, BET4

RNA-seq analysis - WT vs TF Deletion (indirect evidence; Read 2016, PMID 26751950). Strain L6441. Condition: Cells were grown in 100 ml of CSD (Chelex-treated synthetic defined medium) containing <100 nM of zinc. Cells were inoculated from overnight cultures into CSD at an initial OD600 = 0.01 and grown to mid-log phase (OD600 ≈ 0.5) before RNA isolation. Genes positively regulated (592):
YBR096W, VID24, YSA1, RAD16, LYS2, AGP2, ATG42, ADH5, RTC2, ARA1, AMN1, EHT1, GDT1, PGI1, LDH1, KTR3, SDS24, PDB1, ARC40, VHC1, AAG1, HIS7, ARO4, RIB5, APE3,
CTP1, PHO89, MAL33, KAR4, APA1, KTA1, GLK1, HIS4, FUS1, ILV6, CIT2, ADP1, PGK1, CWH43, SYP1, PER1, ARE1, THR4, TVS1, HCM1, ATG15, CPR4, SSK22, SOL2, ERS1,
PAT1, YDL241W, AIM6, YPD1, SSB1, SHR3, GGC1, VMA1, GLT1, UGA3, DHH1, BPL1, HNT1, CYK3, RAM1, RPS16B, RPP1A, IDP1, MCH1, KNH1, SIR2, GPD1, GPM2, TSC13, GAL3,
SNQ2, MRH1, ARO3, ENA1, TPI1, PST1, TPS2, TVP23, AFR1, VTC5, DNF2, TVP15, INO2, ARO1, YDR133C, DOP1, MKC7, CPR1, HOM2, AHA1, ADR1, LYS4, HSP78, EXG2, DPP1,
SSD1, GIC2, SBE2, TRP4, ATO3, CIN10, PDR15, STE14, PPM1, PPZ2, SSN2, YHP1, PHO8, RIB3, IZH1, ITR1, SAM2, GNP1, EMI2, GRH1, EUG1, HLR1, DLD3, HPA3, SIT1,
CAN1, FRD1, GLY1, UTR2, CYC7, UTR4, VMA3, VAC8, IRC22, MNN1, YER010C, TIR1, FAA2, PRO3, CHO1, GLN3, ERG28, HOM3, HIS1, HMF1, CEM1, ARG56, ALD5, ILV1, TRP2,
MET6, IES5, SHC1, FLO8, AVT6, COX15, TMT1, BMH1, EMP47, OTU1, HAC1, CAF16, FRS2, GAT1, WWM1, GSY1, HIS2, MET10, BNA6, COS12, YPS5, HXK2, SAP4, SDT1, CHC1,
ARO8, YGL185C, STR3, AIM14, ARI1, AMS1, LYS5, SCS3, MET13, ARO5, YGK1, MF(ALPHA)2, SCY1, PKP2, MST27, VIR1, TRP5, LEU1, PMA1, ERG26, YGR035C, RME1, SCM4, YGR067C, ROM1,
VOA1, CLB6, MEP1, VSB1, ECL1, CHO2, YIP1, ERG1, RNR4, SNG1, ADE3, RTA1, DIE2, YGR237C, KEL2, PFK1, ENO1, GND2, YGR266W, FOL2, SCW4, BGL2, ERV29, BIO2, DFP4,
MUP3, WSC4, RIM101, ERG11, YSC84, YSC83, ARG4, DED81, THR1, VMA16, DAP2, YHI9, PAN5, PCL5, YHR078W, LAM4, KSP1, YHR112C, CHS7, YAP1801, MPC2, SOL3, SPC97, ENO2, GND1,
GPI16, ERG9, SMN1, BAT1, HIS5, POR2, SGA1, LYS12, RNR3, GPP1, MMF1, PCL7, HIS6, PDR11, TIR3, INP51, LYS1, YPS6, YJL213W, ACO2, ELO1, CDC6, RPS22A, CPS1, YJL163C,
CIS3, FAR1, URA2, PRM10, LSB6, PHS1, RNR2, OST1, SAG1, YJR015W, ILV3, BNA1, OPI3, BNA2, JSN1, SOD1, ADO1, CPA2, STE24, RPS5, STR2, MET5, HOM6, SOR1, SRY1,
URA1, OXP1, TRP3, FAT3, STE3, MCD4, GPM1, OAC1, GFA1, YPF1, CWP1, VMA5, LHS1, YKL069W, FBA1, TMA19, UGP1, TUL1, SPT23, LAC1, GAP1, UTH1, PLN1, CCP1, YKR075C,
PCK1, FLO10, MHT1, MMP1, COF1, LDB18, GPI13, TPO1, SSA2, POM33, DPS1, YLR001C, PSR2, AAT2, SMF3, TRX1, EMA19, EMP70, RAX2, ALT1, SUL2, CHA4, YLR108C, AHP1, CCW12,
HOG1, ACS2, SAM1, SKG3, BNA5, YEF3, HSP60, PDR8, BOP2, EXG1, MET17, CDA1, YLR345W, ORM2, ILV5, ATG33, CCW14, CTR3, INA1, VPS36, URA4, CAR2, SST2, FMP27, ERO1,
ERG13, ATR1, TSL1, TCB3, SML1, GSF2, PLB1, ADI1, HXT2, ERG5, STV1, ARG7, ADH3, VBA1, SNO1, SNZ1, ILV2, HFD1, GAT2, ECM5, HSC82, GCV2, ERG2, PFK2, ERG12,
MGL2, GAS3, FMP42, YHM2, TPS3, YMR262W, ATR2, PRC1, LIP1, UBP15, YMR315W, YMR316C-B, FET4, ABH1, MCK1, HCH1, ERG24, PRM1, MET2, PDR17, YIF1, ZWF1, PDR16, ALG9, VID27,
NNR1, YNL195C, YNL190W, APC1, FMP41, MEP2, FPR1, CYB5, INP52, LEU4, AQR1, YNL058C, SFB2, IDH1, NCE103, PYP1, CPR8, ALG12, SOL1, COQ2, MVD1, FPK1, LYS9, BIO5, BIO4,
BIO3, FRE4, YNR061C, COS10, YOL163W, YOL162W, CSS3, ENB1, ZPS1, PEX11, RIB4, ARG8, MDH2, SMF1, YPQ1, ADH1, MET22, MAM3, ARG1, SPE2, RPP2A, SIL1, GAS5, LAG2, YOL014W,
ALG6, AUS1, YOR012W, CIN5, MSA1, TCB1, YVC1, ECM3, CRC1, OST2, LEU9, AZF1, PFY1, ORT1, IDH2, ATG40, ISN1, PNS1, ALE1, HEM15, SER1, ODC2, ISU2, HER1, WTM1,
RPL33B, FSF1, YOR296W, MBF1, RAX1, CPA1, DGK1, COT1, FAA1, PDE2, RPS12, ALD4, GDH1, AMF1, SAM3, SAM4, DIP5, ATG41, IQG1, MMT2, POS5, MF(ALPHA)1, PPQ1, TRE1, CDC60,
KES1, FRK1, GIP3, ISU1, BEM3, CAR1, SSU1, GLR1, ALD6, PDR12, MRX11, ERG10, SKS1, NCR1, LSP1, ULA1, PDH1, AGC1, HTS1, YMC1, JID1, FCY1, TKL1, PIS1, CTR1,
MEP3, ASN1, NCE102, CUR1, GPH1, BDH2, BDH1, CNE1, CDC19, PSK1, SFT2, ECM21, AVT5, ALG3, PRX1, SKT5, FUI1, YBL029W, ACH1, GAL7, FUR4, OLA1, QDR3, RPS11B, YRO2,
SEC18, TEC1, AAC3, GWT1, ARG3, PRY1, PRY3, ARG2, YJL070C, BNA3, YHC3, ZAP1, UBX6, MHP1, KAR2, LYS20, ENA6

RNA-seq analysis - WT vs TF Deletion (indirect evidence; Read 2016, PMID 26751950). Strain L6441. Condition: Grown to mid-log phase in standard YPD media. Transcription factor gene deletion. Genes positively regulated (592):
YBR096W, VID24, YSA1, RAD16, LYS2, AGP2, ATG42, ADH5, RTC2, ARA1, AMN1, EHT1, GDT1, PGI1, LDH1, KTR3, SDS24, PDB1, ARC40, VHC1, AAG1, HIS7, ARO4, RIB5, APE3,
CTP1, PHO89, MAL33, KAR4, APA1, KTA1, GLK1, HIS4, FUS1, ILV6, CIT2, ADP1, PGK1, CWH43, SYP1, PER1, ARE1, THR4, TVS1, HCM1, ATG15, CPR4, SSK22, SOL2, ERS1,
PAT1, YDL241W, AIM6, YPD1, SSB1, SHR3, GGC1, VMA1, GLT1, UGA3, DHH1, BPL1, HNT1, CYK3, RAM1, RPS16B, RPP1A, IDP1, MCH1, KNH1, SIR2, GPD1, GPM2, TSC13, GAL3,
SNQ2, MRH1, ARO3, ENA1, TPI1, PST1, TPS2, TVP23, AFR1, VTC5, DNF2, TVP15, INO2, ARO1, YDR133C, DOP1, MKC7, CPR1, HOM2, AHA1, ADR1, LYS4, HSP78, EXG2, DPP1,
SSD1, GIC2, SBE2, TRP4, ATO3, CIN10, PDR15, STE14, PPM1, PPZ2, SSN2, YHP1, PHO8, RIB3, IZH1, ITR1, SAM2, GNP1, EMI2, GRH1, EUG1, HLR1, DLD3, HPA3, SIT1,
CAN1, FRD1, GLY1, UTR2, CYC7, UTR4, VMA3, VAC8, IRC22, MNN1, YER010C, TIR1, FAA2, PRO3, CHO1, GLN3, ERG28, HOM3, HIS1, HMF1, CEM1, ARG56, ALD5, ILV1, TRP2,
MET6, IES5, SHC1, FLO8, AVT6, COX15, TMT1, BMH1, EMP47, OTU1, HAC1, CAF16, FRS2, GAT1, WWM1, GSY1, HIS2, MET10, BNA6, COS12, YPS5, HXK2, SAP4, SDT1, CHC1,
ARO8, YGL185C, STR3, AIM14, ARI1, AMS1, LYS5, SCS3, MET13, ARO5, YGK1, MF(ALPHA)2, SCY1, PKP2, MST27, VIR1, TRP5, LEU1, PMA1, ERG26, YGR035C, RME1, SCM4, YGR067C, ROM1,
VOA1, CLB6, MEP1, VSB1, ECL1, CHO2, YIP1, ERG1, RNR4, SNG1, ADE3, RTA1, DIE2, YGR237C, KEL2, PFK1, ENO1, GND2, YGR266W, FOL2, SCW4, BGL2, ERV29, BIO2, DFP4,
MUP3, WSC4, RIM101, ERG11, YSC84, YSC83, ARG4, DED81, THR1, VMA16, DAP2, YHI9, PAN5, PCL5, YHR078W, LAM4, KSP1, YHR112C, CHS7, YAP1801, MPC2, SOL3, SPC97, ENO2, GND1,
GPI16, ERG9, SMN1, BAT1, HIS5, POR2, SGA1, LYS12, RNR3, GPP1, MMF1, PCL7, HIS6, PDR11, TIR3, INP51, LYS1, YPS6, YJL213W, ACO2, ELO1, CDC6, RPS22A, CPS1, YJL163C,
CIS3, FAR1, URA2, PRM10, LSB6, PHS1, RNR2, OST1, SAG1, YJR015W, ILV3, BNA1, OPI3, BNA2, JSN1, SOD1, ADO1, CPA2, STE24, RPS5, STR2, MET5, HOM6, SOR1, SRY1,
URA1, OXP1, TRP3, FAT3, STE3, MCD4, GPM1, OAC1, GFA1, YPF1, CWP1, VMA5, LHS1, YKL069W, FBA1, TMA19, UGP1, TUL1, SPT23, LAC1, GAP1, UTH1, PLN1, CCP1, YKR075C,
PCK1, FLO10, MHT1, MMP1, COF1, LDB18, GPI13, TPO1, SSA2, POM33, DPS1, YLR001C, PSR2, AAT2, SMF3, TRX1, EMA19, EMP70, RAX2, ALT1, SUL2, CHA4, YLR108C, AHP1, CCW12,
HOG1, ACS2, SAM1, SKG3, BNA5, YEF3, HSP60, PDR8, BOP2, EXG1, MET17, CDA1, YLR345W, ORM2, ILV5, ATG33, CCW14, CTR3, INA1, VPS36, URA4, CAR2, SST2, FMP27, ERO1,
ERG13, ATR1, TSL1, TCB3, SML1, GSF2, PLB1, ADI1, HXT2, ERG5, STV1, ARG7, ADH3, VBA1, SNO1, SNZ1, ILV2, HFD1, GAT2, ECM5, HSC82, GCV2, ERG2, PFK2, ERG12,
MGL2, GAS3, FMP42, YHM2, TPS3, YMR262W, ATR2, PRC1, LIP1, UBP15, YMR315W, YMR316C-B, FET4, ABH1, MCK1, HCH1, ERG24, PRM1, MET2, PDR17, YIF1, ZWF1, PDR16, ALG9, VID27,
NNR1, YNL195C, YNL190W, APC1, FMP41, MEP2, FPR1, CYB5, INP52, LEU4, AQR1, YNL058C, SFB2, IDH1, NCE103, PYP1, CPR8, ALG12, SOL1, COQ2, MVD1, FPK1, LYS9, BIO5, BIO4,
BIO3, FRE4, YNR061C, COS10, YOL163W, YOL162W, CSS3, ENB1, ZPS1, PEX11, RIB4, ARG8, MDH2, SMF1, YPQ1, ADH1, MET22, MAM3, ARG1, SPE2, RPP2A, SIL1, GAS5, LAG2, YOL014W,
ALG6, AUS1, YOR012W, CIN5, MSA1, TCB1, YVC1, ECM3, CRC1, OST2, LEU9, AZF1, PFY1, ORT1, IDH2, ATG40, ISN1, PNS1, ALE1, HEM15, SER1, ODC2, ISU2, HER1, WTM1,
RPL33B, FSF1, YOR296W, MBF1, RAX1, CPA1, DGK1, COT1, FAA1, PDE2, RPS12, ALD4, GDH1, AMF1, SAM3, SAM4, DIP5, ATG41, IQG1, MMT2, POS5, MF(ALPHA)1, PPQ1, TRE1, CDC60,
KES1, FRK1, GIP3, ISU1, BEM3, CAR1, SSU1, GLR1, ALD6, PDR12, MRX11, ERG10, SKS1, NCR1, LSP1, ULA1, PDH1, AGC1, HTS1, YMC1, JID1, FCY1, TKL1, PIS1, CTR1,
MEP3, ASN1, NCE102, CUR1, GPH1, BDH2, BDH1, CNE1, CDC19, PSK1, SFT2, ECM21, AVT5, ALG3, PRX1, SKT5, FUI1, YBL029W, ACH1, GAL7, FUR4, OLA1, QDR3, RPS11B, YRO2,
SEC18, TEC1, AAC3, GWT1, ARG3, PRY1, PRY3, ARG2, YJL070C, BNA3, YHC3, ZAP1, UBX6, MHP1, KAR2, LYS20, ENA6

RNA-seq analysis - WT vs TF Deletion (indirect evidence; Read 2016, PMID 26751950). Strain L6441. Condition: Cells were grown in 100 ml of CSD (Chelex-treated synthetic defined medium) containing <100 nM of zinc. Cells were inoculated from overnight cultures into CSD at an initial OD600 = 0.01 and grown to mid-log phase (OD600 ≈ 0.5) before RNA isolation. Genes negatively regulated (725):
CYC8, MRPL36, TFC1, SHE3, BMT2, MAK5, MRPS9, RPB5, CNS1, SEC66, SMY2, SMP1, YPC1, TAF5, MCX1, PRP5, ISW1, ENP1, MRPS5, TAE1, MIC12, REI1, EFM2, UBX7, PAF1,
MRPL27, CHA1, KRR1, SPB1, GFD2, RRP7, BIK1, HBN1, POL4, RBP95, RRP43, IMG1, BUD23, IMG2, YCR087C-A, GIT1, MFG1, HO, SHS1, NOP6, NHP2, GLE1, MRPL11, TRM8, ASF2,
RBS1, PCL9, DLD2, PAR32, FAP7, ENT1, SAS10, RPC53, NOP14, UBP1, ATG20, BUG1, BRE1, BDF2, TSR1, PRM7, BSC1, DBP10, SLX5, RPT2, MED2, ATP16, MCD1, NHP10, DAS2,
FAL1, REG1, EHD3, NRG1, VMS1, DBF4, MAK21, RRP8, RRP1, SLU7, FOB1, PDS1, TRM1, DPB4, TAF12, SWI5, GIR2, ENT5, ACL4, HSP42, SUP35, RSM24, RVB1, MSS116, VPS64,
CRF1, HTB1, MRPL7, VHS1, YAP6, RTT103, MHR1, ATP5, BFR2, OMS1, UTP4, MRPS28, FCF1, MRP1, PAL1, ESF1, NKP1, IAT4, SPT3, NCB2, UTP5, DIT1, MRP20, RRP17, CAD1,
TIF35, UTP6, TSA2, TFB3, MRPL28, TLG1, PRP3, CWC21, RSM28, PUF6, GIN4, YDR514C, SLF1, RBA50, QCR7, HSP31, PRB1, PCM1, MAK10, YEF1, ANP1, EAF5, EDC3, GIM4, NOP16,
NUG1, PAC2, TMA20, BIM1, SMB1, YER034W, CAJ1, MRX1, YER079W, UTP7, UBC6, NSA2, LCP5, COM2, RPS26B, YER137C, YER152C, OXA1, BUR6, SPT2, RAD4, CHD1, FMP10, PUG1, MOB2,
BUD27, SPB4, DEG1, LOC1, SAD1, YFR006W, MIC19, CDC14, QCR6, PHO4, RSC8, DUG1, ZRT1, RTF1, TAN1, MIG2, KEX1, ROK1, YRB30, RCK1, PEX14, NSA1, CUE3, LSG1, TOS8,
DBP3, DUO1, TIF4632, RIM8, DST1, CGR1, PIB2, JAC1, ERG4, TFG2, SNU71, DPC29, BUD9, UPF3, PAC10, SLX9, GCD2, MRP13, NNF2, GTF1, NOP7, NUP57, YGR127W, THI4, ENP2,
NAT2, RPL24B, RSR1, TIF4631, MRPS35, TFG1, HGH1, CRH1, SKI6, FYV8, PCT1, CIR1, RSM27, MRPL9, SMI1, PHO81, YHB1, SDA1, BRF1, RIE1, NOP19, GCN5, EFG1, TAF1, RTT102,
PXR1, ARN2, ARN1, VMR1, GUT1, SNF6, OPI1, OTU2, MRP4, TCD1, GPA1, PIH1, VMA10, BCD1, CIC1, RPP1, RRP3, NMD2, LRP1, IPI1, RPF1, YNG2, YHS7, SPL2, CRP1,
SPO12, DBP8, NMD3, IKI1, UTP9, RIX1, PPX1, CRG1, AIM20, MLP2, RRT14, STH1, POG1, QDR2, PRM5, SHQ1, RSM25, UTP25, AIR1, RPN2, YRB2, PKP1, TIM44, RPB3, FAF1,
BET1, AIM21, DJP1, DSN1, STS1, SQT1, YIR016W, INA22, YVH1, DCG1, NRE1, PRP21, ATP12, TOH1, HAL5, FBP26, RPA34, RPB4, GCD14, MTC1, ALB1, ASF1, PAM16, SAP185, MPP10,
TMA22, POL32, CYC1, ISY1, MNN14, LIA1, NPA3, AIM24, ACF4, NNF1, RSM7, ATP2, EFM3, SGM1, MGM101, FRE2, MIA40, PXA2, MTR2, EBP2, MRPL38, TPK3, ELF1, RSM22, RPT1,
LTV1, MRP8, CTK1, MRPL31, SRP21, VPH2, SBA1, APN1, RAD27, SLD2, UTP11, MIF2, RRP14, DHR2, MUD2, MPE1, ASK1, CSE4, PRI2, PHD1, VPS24, TFA1, SKA1, MAK11, ATP7,
PRP40, MRT4, MRP17, MEH1, YPT52, RQT4, DBP7, RPC37, DID2, NAP1, YSR3, UTP30, KTR2, LAS1, SIS2, RPF2, MRPL20, SRP40, PTR2, GTT2, HSU1, YLL056C, RIX7, SOF1, DRS1,
NOC3, CMS1, RLP24, BRE2, SNF7, SED5, FCF2, SPT8, FYV7, MEF1, BUD20, SIC1, IOC2, ICT1, REA1, REX3, CLF1, YPS3, YLR125W, DIP2, TIS11, RMP1, UPS2, CBF5, VTA1,
HCR1, NCW2, PWP1, NOP56, YKE2, ENT2, CRR1, FRE1, CDC123, RSA3, UTP13, IFH1, YLR225C, LIP2, NDL1, YLR257W, YPT6, DBP9, ATP14, YHC1, IMH1, MRPL15, CDC3, CHS5, NUP2,
SGD1, DIC1, AFG2, DUS3, DUS4, UTP21, SEN1, TSR2, SIR3, FPR4, YML131W, YML119W, TAF8, SEC65, DUS1, COG8, POB3, MFT1, OGG1, YML053C, RCF1, YML6, TRM9, SPT5, MIX17,
TAF4, PLB2, BUD22, CCS1, SUB1, IOC4, ERB1, BUB2, FET3, CTF18, NPL6, ECM16, HOT1, MMT1, MRPS17, GYL1, MRPL24, RAD14, CEF1, SCJ1, TAF7, TRI1, RNT1, CUS1, GFD1,
TIF11, SAP30, YMR265C, RSN1, PPA2, TMA23, FCP1, SCW10, FKS3, GLC8, DIA1, SNO4, ERR3, ATP11, KRI1, MRPS18, TOS6, TRF5, PUS4, RFC3, PCL1, MRPL10, POP3, GOR1, ALP1,
MRPL17, YNL234W, CSL4, JJJ1, CNM67, IES2, YNL208W, RIO2, RTT106, GCR2, UBP10, IPI3, MRPL22, NOP13, BNI5, RIA1, YCK2, GIM3, RPC31, EAF7, KRE33, ESBP6, NAF1, DCP2, RPC19,
DBP2, NOP15, MIC27, TCB2, SWS2, TPM1, MKS1, IMP4, GCD10, NOP2, SNI445, HHF2, KTR5, CRZ1, MRP7, HRB1, RLP7, RPC34, YNR014W, SMM1, ATP23, MRPL50, MPP6, ZNG1, MSO1,
BRE5, ESF2, HOL1, DSE4, HPF1, CTR9, NOP8, TRM13, TRM10, REX4, BRX1, NBA1, HST1, NOP12, MDM38, DIS3, TLG2, PLB3, UTP23, TSR3, TIR2, SFM1, HMS1, PEP12, CUE5,
RAT1, NOB1, CYT1, BUD21, VPS21, TMA46, VAM3, RGS2, TFC7, LEO1, YOR131C, PNO1, MRPL23, MED4, IES4, TOA1, BFR1, MRM1, GEP3, NOC2, AIM41, RCN2, YOR238W, TMA16, RPT4,
MOD5, PLP2, RRP36, SNF2, RRS1, MCH5, SLY41, NOP58, RPA43, YOR342C, FRE3, FIT2, PHR1, YOR389W, YPL277C, KEL3, SRP68, YAR1, RVB2, NSL1, SSO1, CET1, BMS1, PUS1, SRP72,
ETL1, RSA1, CUP9, MRPL40, OYE3, NOP53, HHO1, MRP51, DPC25, SYH1, RLM1, YPL088W, ATP4, YPL068C, SUR1, DIG1, NOP4, RMI1, VTC3, MRPS16, RRP12, SUT2, ARP7, MAK3, BRR1,
OPY2, MRL1, SRP54, MRD1, YLH47, SCD6, SPN1, CTF4, RRP9, YPR148C, URN1, TIF3, MRP2, JIP5, VPS4, RPC82, QCR2, ECM1, CYC3, FUN12, MTW1, PRP45, MAK16, DEP1, SWC3,
ATP1, ROX3, MRP21, TOD6, PSY4, YBL044W, MRPL16, PIM1, HAP3, SCT1, HHF1, ATP3, MUM2, TIP1, HSP26, RPG1, NET1, UTP18, MRPL8, MTR4, HCA4, IMP21, AAP1, ADF1, MRA1

RNA-seq analysis - WT vs TF Deletion (indirect evidence; Read 2016, PMID 26751950). Strain L6441. Condition: Grown to mid-log phase in standard YPD media. Transcription factor gene deletion. Genes negatively regulated (725):
CYC8, MRPL36, TFC1, SHE3, BMT2, MAK5, MRPS9, RPB5, CNS1, SEC66, SMY2, SMP1, YPC1, TAF5, MCX1, PRP5, ISW1, ENP1, MRPS5, TAE1, MIC12, REI1, EFM2, UBX7, PAF1,
MRPL27, CHA1, KRR1, SPB1, GFD2, RRP7, BIK1, HBN1, POL4, RBP95, RRP43, IMG1, BUD23, IMG2, YCR087C-A, GIT1, MFG1, HO, SHS1, NOP6, NHP2, GLE1, MRPL11, TRM8, ASF2,
RBS1, PCL9, DLD2, PAR32, FAP7, ENT1, SAS10, RPC53, NOP14, UBP1, ATG20, BUG1, BRE1, BDF2, TSR1, PRM7, BSC1, DBP10, SLX5, RPT2, MED2, ATP16, MCD1, NHP10, DAS2,
FAL1, REG1, EHD3, NRG1, VMS1, DBF4, MAK21, RRP8, RRP1, SLU7, FOB1, PDS1, TRM1, DPB4, TAF12, SWI5, GIR2, ENT5, ACL4, HSP42, SUP35, RSM24, RVB1, MSS116, VPS64,
CRF1, HTB1, MRPL7, VHS1, YAP6, RTT103, MHR1, ATP5, BFR2, OMS1, UTP4, MRPS28, FCF1, MRP1, PAL1, ESF1, NKP1, IAT4, SPT3, NCB2, UTP5, DIT1, MRP20, RRP17, CAD1,
TIF35, UTP6, TSA2, TFB3, MRPL28, TLG1, PRP3, CWC21, RSM28, PUF6, GIN4, YDR514C, SLF1, RBA50, QCR7, HSP31, PRB1, PCM1, MAK10, YEF1, ANP1, EAF5, EDC3, GIM4, NOP16,
NUG1, PAC2, TMA20, BIM1, SMB1, YER034W, CAJ1, MRX1, YER079W, UTP7, UBC6, NSA2, LCP5, COM2, RPS26B, YER137C, YER152C, OXA1, BUR6, SPT2, RAD4, CHD1, FMP10, PUG1, MOB2,
BUD27, SPB4, DEG1, LOC1, SAD1, YFR006W, MIC19, CDC14, QCR6, PHO4, RSC8, DUG1, ZRT1, RTF1, TAN1, MIG2, KEX1, ROK1, YRB30, RCK1, PEX14, NSA1, CUE3, LSG1, TOS8,
DBP3, DUO1, TIF4632, RIM8, DST1, CGR1, PIB2, JAC1, ERG4, TFG2, SNU71, DPC29, BUD9, UPF3, PAC10, SLX9, GCD2, MRP13, NNF2, GTF1, NOP7, NUP57, YGR127W, THI4, ENP2,
NAT2, RPL24B, RSR1, TIF4631, MRPS35, TFG1, HGH1, CRH1, SKI6, FYV8, PCT1, CIR1, RSM27, MRPL9, SMI1, PHO81, YHB1, SDA1, BRF1, RIE1, NOP19, GCN5, EFG1, TAF1, RTT102,
PXR1, ARN2, ARN1, VMR1, GUT1, SNF6, OPI1, OTU2, MRP4, TCD1, GPA1, PIH1, VMA10, BCD1, CIC1, RPP1, RRP3, NMD2, LRP1, IPI1, RPF1, YNG2, YHS7, SPL2, CRP1,
SPO12, DBP8, NMD3, IKI1, UTP9, RIX1, PPX1, CRG1, AIM20, MLP2, RRT14, STH1, POG1, QDR2, PRM5, SHQ1, RSM25, UTP25, AIR1, RPN2, YRB2, PKP1, TIM44, RPB3, FAF1,
BET1, AIM21, DJP1, DSN1, STS1, SQT1, YIR016W, INA22, YVH1, DCG1, NRE1, PRP21, ATP12, TOH1, HAL5, FBP26, RPA34, RPB4, GCD14, MTC1, ALB1, ASF1, PAM16, SAP185, MPP10,
TMA22, POL32, CYC1, ISY1, MNN14, LIA1, NPA3, AIM24, ACF4, NNF1, RSM7, ATP2, EFM3, SGM1, MGM101, FRE2, MIA40, PXA2, MTR2, EBP2, MRPL38, TPK3, ELF1, RSM22, RPT1,
LTV1, MRP8, CTK1, MRPL31, SRP21, VPH2, SBA1, APN1, RAD27, SLD2, UTP11, MIF2, RRP14, DHR2, MUD2, MPE1, ASK1, CSE4, PRI2, PHD1, VPS24, TFA1, SKA1, MAK11, ATP7,
PRP40, MRT4, MRP17, MEH1, YPT52, RQT4, DBP7, RPC37, DID2, NAP1, YSR3, UTP30, KTR2, LAS1, SIS2, RPF2, MRPL20, SRP40, PTR2, GTT2, HSU1, YLL056C, RIX7, SOF1, DRS1,
NOC3, CMS1, RLP24, BRE2, SNF7, SED5, FCF2, SPT8, FYV7, MEF1, BUD20, SIC1, IOC2, ICT1, REA1, REX3, CLF1, YPS3, YLR125W, DIP2, TIS11, RMP1, UPS2, CBF5, VTA1,
HCR1, NCW2, PWP1, NOP56, YKE2, ENT2, CRR1, FRE1, CDC123, RSA3, UTP13, IFH1, YLR225C, LIP2, NDL1, YLR257W, YPT6, DBP9, ATP14, YHC1, IMH1, MRPL15, CDC3, CHS5, NUP2,
SGD1, DIC1, AFG2, DUS3, DUS4, UTP21, SEN1, TSR2, SIR3, FPR4, YML131W, YML119W, TAF8, SEC65, DUS1, COG8, POB3, MFT1, OGG1, YML053C, RCF1, YML6, TRM9, SPT5, MIX17,
TAF4, PLB2, BUD22, CCS1, SUB1, IOC4, ERB1, BUB2, FET3, CTF18, NPL6, ECM16, HOT1, MMT1, MRPS17, GYL1, MRPL24, RAD14, CEF1, SCJ1, TAF7, TRI1, RNT1, CUS1, GFD1,
TIF11, SAP30, YMR265C, RSN1, PPA2, TMA23, FCP1, SCW10, FKS3, GLC8, DIA1, SNO4, ERR3, ATP11, KRI1, MRPS18, TOS6, TRF5, PUS4, RFC3, PCL1, MRPL10, POP3, GOR1, ALP1,
MRPL17, YNL234W, CSL4, JJJ1, CNM67, IES2, YNL208W, RIO2, RTT106, GCR2, UBP10, IPI3, MRPL22, NOP13, BNI5, RIA1, YCK2, GIM3, RPC31, EAF7, KRE33, ESBP6, NAF1, DCP2, RPC19,
DBP2, NOP15, MIC27, TCB2, SWS2, TPM1, MKS1, IMP4, GCD10, NOP2, SNI445, HHF2, KTR5, CRZ1, MRP7, HRB1, RLP7, RPC34, YNR014W, SMM1, ATP23, MRPL50, MPP6, ZNG1, MSO1,
BRE5, ESF2, HOL1, DSE4, HPF1, CTR9, NOP8, TRM13, TRM10, REX4, BRX1, NBA1, HST1, NOP12, MDM38, DIS3, TLG2, PLB3, UTP23, TSR3, TIR2, SFM1, HMS1, PEP12, CUE5,
RAT1, NOB1, CYT1, BUD21, VPS21, TMA46, VAM3, RGS2, TFC7, LEO1, YOR131C, PNO1, MRPL23, MED4, IES4, TOA1, BFR1, MRM1, GEP3, NOC2, AIM41, RCN2, YOR238W, TMA16, RPT4,
MOD5, PLP2, RRP36, SNF2, RRS1, MCH5, SLY41, NOP58, RPA43, YOR342C, FRE3, FIT2, PHR1, YOR389W, YPL277C, KEL3, SRP68, YAR1, RVB2, NSL1, SSO1, CET1, BMS1, PUS1, SRP72,
ETL1, RSA1, CUP9, MRPL40, OYE3, NOP53, HHO1, MRP51, DPC25, SYH1, RLM1, YPL088W, ATP4, YPL068C, SUR1, DIG1, NOP4, RMI1, VTC3, MRPS16, RRP12, SUT2, ARP7, MAK3, BRR1,
OPY2, MRL1, SRP54, MRD1, YLH47, SCD6, SPN1, CTF4, RRP9, YPR148C, URN1, TIF3, MRP2, JIP5, VPS4, RPC82, QCR2, ECM1, CYC3, FUN12, MTW1, PRP45, MAK16, DEP1, SWC3,
ATP1, ROX3, MRP21, TOD6, PSY4, YBL044W, MRPL16, PIM1, HAP3, SCT1, HHF1, ATP3, MUM2, TIP1, HSP26, RPG1, NET1, UTP18, MRPL8, MTR4, HCA4, IMP21, AAP1, ADF1, MRA1

RNA-seq analysis - WT vs TF Deletion (indirect evidence; Read 2016, PMID 26751950). Strain BY4742. Condition: Cells were grown in 100 ml of CSD (Chelex-treated synthetic defined medium) containing <100 nM of zinc. Cells were inoculated from overnight cultures into CSD at an initial OD600 = 0.01 and grown to mid-log phase (OD600 ≈ 0.5) before RNA isolation. Genes negatively regulated (130):
MUD1, YSY6, DUR12, DAD3, HMLALPHA2, HTL1, INH1, RPL35B, STF1, YDL085C-A, MRP10, RUB1, NUM1, CAB5, SSF2, SEM1, DYN2, YRF1-1, YEL077C, SOM1, HHY1, RPL34A, FCY21, LSM5, YRF1-2,
YFL066C, SNO3, AIP5, ULI1, PYC1, YRF1-3, YHL050C, CUP1-1, CUP1-2, SSF1, YCK1, YHR218W, YHR219W, YIL177C, NIT1, SNL1, URM1, YJL225C, RBH1, REC107, YJR149W, DAN1, DAL5, MFI2, DID4,
UIP5, YLL067C, YLL066C, AQY2, COX17, VPS63, TMA7, TAD3, LSM3, YRF1-4, YRF1-5, YML133C, COX14, UTP14, ATP18, PSP2, YMR075C-A, YMR158C-A, DDR48, RPL36A, MRPL44, COA6, COX7, MRPL33, YMR317W,
YRF1-6, SNO2, ATX1, VPS75, YNL162W-A, LSM7, YNL140C, RSM19, NOG2, YOL159C-A, MHF1, ATP19, DDR2, SME1, RPB10, ABP140, BIL1, HSP33, ERR1, YRF1-7, ERR2, HSP32, YPL278C, TFC3, YBL113C,
YBL111C, KTI11, RPL19B, HHT1, TSC3, YBR062C, RPL19A, NSP1, YPR204W, PCC1, YEL076C-A, YGL188C-A, TLC1, LSO2, YHL009W-B, YIL046W-A, CMI7, YJL113W, HSK3, VMA9, SLO1, YRF1-8, YPL060C-A, MNC1, SUS1,
PLS1, YJL077W-A, YLR146W-A, YPR145C-A, YHR052C-B

RNA-seq analysis - WT vs TF Deletion (indirect evidence; Read 2016, PMID 26751950). Strain BY4742. Condition: Grown to mid-log phase in standard YPD media. Transcription factor gene deletion. Genes negatively regulated (130):
MUD1, YSY6, DUR12, DAD3, HMLALPHA2, HTL1, INH1, RPL35B, STF1, YDL085C-A, MRP10, RUB1, NUM1, CAB5, SSF2, SEM1, DYN2, YRF1-1, YEL077C, SOM1, HHY1, RPL34A, FCY21, LSM5, YRF1-2,
YFL066C, SNO3, AIP5, ULI1, PYC1, YRF1-3, YHL050C, CUP1-1, CUP1-2, SSF1, YCK1, YHR218W, YHR219W, YIL177C, NIT1, SNL1, URM1, YJL225C, RBH1, REC107, YJR149W, DAN1, DAL5, MFI2, DID4,
UIP5, YLL067C, YLL066C, AQY2, COX17, VPS63, TMA7, TAD3, LSM3, YRF1-4, YRF1-5, YML133C, COX14, UTP14, ATP18, PSP2, YMR075C-A, YMR158C-A, DDR48, RPL36A, MRPL44, COA6, COX7, MRPL33, YMR317W,
YRF1-6, SNO2, ATX1, VPS75, YNL162W-A, LSM7, YNL140C, RSM19, NOG2, YOL159C-A, MHF1, ATP19, DDR2, SME1, RPB10, ABP140, BIL1, HSP33, ERR1, YRF1-7, ERR2, HSP32, YPL278C, TFC3, YBL113C,
YBL111C, KTI11, RPL19B, HHT1, TSC3, YBR062C, RPL19A, NSP1, YPR204W, PCC1, YEL076C-A, YGL188C-A, TLC1, LSO2, YHL009W-B, YIL046W-A, CMI7, YJL113W, HSK3, VMA9, SLO1, YRF1-8, YPL060C-A, MNC1, SUS1,
PLS1, YJL077W-A, YLR146W-A, YPR145C-A, YHR052C-B

Systematic name: YHL027W
Product: alkaline-responsive transcriptional regulator RIM101
